Automatic matches of the figure's words to Homo sapiens gene names (unchecked): PBLD, WWOX, LATS2, TP53, MYC, RB1, PTEN, MCM4, CDKN2A, BCR, BCL2L1, ERCC6, THRAP3, PSG5, NBPF15, SPTA1, SRSF9, HMGN1, ERMAP, MAP4K4, FOS, COL4A6, VRK2, FAS, GPR34, ARHGAP22, SACS, CLEC11A, GRM1, SPARC

Caption: Panel A depicts the major over-represented network which has molecular relationships between some of the genes in code set and RB1, TP53, PI3K, PTEN/Akt, MYC, and RECQL4 interactions. Panel B depicts the second ranked network that shows interactions with FOS, FAS, NFkB, and ERK1 signalling pathways.
Paper: Digital Expression Profiling Identifies RUNX2, CDC5L, MDM2, RECQL4, and CDK4 as Potential Predictive Biomarkers for Neo-Adjuvant Chemotherapy Response in Paediatric Osteosarcoma. Jeffrey W. Martin, et al. PLoS One. 2014;9(5):e95843. PMC4023931, Figure 3
Pathway figure: Digital Expression Profiling Identifies RUNX2, CDC5L, MDM2, RECQL4, and CDK4 as Potential Predictive Biomarkers for Neo-Adjuvant Chemotherapy Response in Paediatric Osteosarcoma
